lanosterol biosynthesis

1 reaction in ModelSEED biochemistry, ordered through shared intermediates.

1. (S)-2,3-Epoxysqualene mutase (cyclizing, lanosterol-forming) (rxn02290): Squalene 2,3-oxide => Lanosterol. EC 5.4.99.7

Classes: Ergosterol Biosynthesis; Sterol Biosynthesis; Fatty Acid and Lipid Biosynthesis

Contained in: cholesterol biosynthesis III (via desmosterol); cholesterol biosynthesis II (via 24,25-dihydrolanosterol); cholesterol biosynthesis I; superpathway of ergosterol biosynthesis I; superpathway of cholesterol biosynthesis